Curated chemical-gene interactions, Comparative Toxicogenomics Database
Organism: organism not stated

Interactions in context:
- the compound inhibits the reaction [APP protein modified form promotes the reaction [[Lipopolysaccharides co-treated with IFNG protein] results in increased expression of NOS2 protein]] (PMID 15223066)
- the compound inhibits the reaction [APP protein modified form promotes the reaction [[Lipopolysaccharides co-treated with IFNG protein] results in increased expression of SOD2 protein]] (PMID 15223066)

Compound: 3-O-methylsphingomyelin (MeSH C508074)
